EC 1.1.1.205: IMP dehydrogenase (BRENDA) (part 15 of 15)

Protein in Halobacterium salinarum: studied in [Park 2004]
Natural substrates and products in Halobacterium salinarum: IMP + NAD+ + H2O -> XMP + NADH + H+ (rate-limiting enzyme in the de novo purine biosynthetic pathway leading to the formation of guanine ribonucleotides) [Park 2004]
Substrates and products in Halobacterium salinarum: IMP + NAD+ + H2O -> XMP + NADH + H+ [Park 2004]
Metals and ions in Halobacterium salinarum: NaCl (activity at 2 M NaCl is more than 4fold higher than that in the absence of salt) [Park 2004]
Specific activity in Halobacterium salinarum: 0.53 µmol/min/mg (pH 8.0, 22°C, in absence of salt, substrate: IMP) [Park 2004]; 2.41 µmol/min/mg (pH 8.0, 22°C, at 2 M NaCl, substrate: IMP) [Park 2004]
Function in Halobacterium salinarum: physiological function (rate-limiting enzyme in the de novo purine biosynthetic pathway leading to the formation of guanine ribonucleotides) [Park 2004]
pH optimum in Halobacterium salinarum: 8 (assay at) [Park 2004]
Temperature optimum in Halobacterium salinarum: 22 °C (assay at room temperature) [Park 2004]
Cloning in Halobacterium salinarum: expressed in Escherichia coli strain BL21 (DE3) using a pGEX-KG vector [Park 2004]
Names used in Halobacterium salinarum: IMPDH [Park 2004]; inosine monophosphate dehydrogenase [Park 2004]

Protein in Pneumocystis carinii: studied in [O'Gara 1997]; GUA1 (Q12658) [Hedstrom 2009]
Substrates and products in Pneumocystis carinii: IMP + NAD+ + H2O <=> XMP + NADH + H+ [O'Gara 1997]; inosine 5'-phosphate + NAD+ + H2O -> xanthosine 5'-phosphate + NADH + H+ [Hedstrom 2009]
Cofactors in Pneumocystis carinii: NAD+ [Hedstrom 2009]
Inhibitors (-) in Pneumocystis carinii: Mycophenolic acid (50% inhibition at 0.024 mM) [O'Gara 1997]
KM in Pneumocystis carinii: 0.0217 mM for IMP [O'Gara 1997]; 0.314 mM for NAD+ [O'Gara 1997]
Molecular weight in Pneumocystis carinii: 50000 Da (SDS-PAGE) [O'Gara 1997]
Names used in Pneumocystis carinii: IMPDH [Hedstrom 2009]; inosine 5'-monophosphate dehydrogenase [Hedstrom 2009]

Protein in Vigna unguiculata: Walp., infected with Rhizobium strain CB756 [Shelp 1983]
Natural substrates and products in Vigna unguiculata: inosine 5'-phosphate + NAD+ + H2O -> xanthosine 5'-phosphate + NADH (IMP oxidation is the predominant metabolic route leading to ureide synthesis) [Shelp 1983]
Substrates and products in Vigna unguiculata: inosine 5'-phosphate + NAD+ + H2O -> xanthosine 5'-phosphate + NADH [Shelp 1983]
Cofactors in Vigna unguiculata: NAD+ [Shelp 1983]
Localisation in Vigna unguiculata: cytosol [Shelp 1983]
Source tissue in Vigna unguiculata: root nodule [Shelp 1983]
pH optimum in Vigna unguiculata: 8.5-9.5 [Shelp 1983]
Stability in Vigna unguiculata: glycerol stabilizes [Shelp 1983]; half life is less than 3 hours, NAD+ and IMP stabilize [Shelp 1983]
Storage in Vigna unguiculata: 4°C, NAD+, IMP, 20% loss of activity after 18 h [Shelp 1983]

Protein in Saccharomyces cerevisiae: studied in [Pimkin 2009a, Park 2010]
Activators (+) in Saccharomyces cerevisiae: genes IMD2, IMD3 and IMD4 support growth in the absence of guanine [Pimkin 2009a]
Inhibitors (-) in Saccharomyces cerevisiae: Mycophenolic acid (IMD2 imparts mycophenolic acid resistance due to A253S as a critical amino acid substitution) [Pimkin 2009a]
Function in Saccharomyces cerevisiae: physiological function (IMPDH is recruited to transcription complex through serine 2 phosphorylation of RNA polymerase II C-terminal domain. Subunit Imd2 genetically interacts with Ctk1 kinase. IMPDH is recruited to elongating RNA polymerase II only when serine 2 of the C-terminal domain is phosphorylated by Ctk1 kinase. Loss of Imd2 has little effect on the association of most elongation factors with RNA polymerase II. In cells lacking Imd2 or all the essential IMPDHs in the presence of minimal guanine, a defect in the association of Ctk1 kinase with the promoter region is seen) [Park 2010]
Localisation in Saccharomyces cerevisiae: nucleus (strong association of subunit Imd2 with actively transcribed genes, it is not recruited to nontranscribed regions. Serine 2 C-terminal domain phosphorylation of the elongating RNA polymerase II by Ctk1 kinase is required to recruit Imd2 to actively transcribed genes in vivo) [Park 2010]
Names used in Saccharomyces cerevisiae: IMD2 [Pimkin 2009a]; IMD3 [Pimkin 2009a]; IMD4 [Pimkin 2009a]; IMPDH [Pimkin 2009a]; inosine 5'-monophosphate dehydrogenase [Pimkin 2009a]

Protein in Babesia gibsoni: IMPDH (I3WTS0) [Cao 2013]
Natural substrates and products in Babesia gibsoni: inosine 5'-diphosphate + NAD+ + H2O -> xanthosine 5'-diphosphate + NADH + H+ [Cao 2013]
Inhibitors (-) in Babesia gibsoni: Mycophenolic acid (inhibitory to enzyme, also inhibits growth of Babesia gibsoni cells. The treated parasite cultures have predominantly single Babesia cells as opposed to untreated cells that have both single and dividing forms as observed on day two) [Cao 2013]
Ki in Babesia gibsoni: 0.021 mM for Mycophenolic acid (pH 8.0, 25°C) [Cao 2013]
KM in Babesia gibsoni: 0.0082 mM for Inosine 5'-diphosphate (pH 8.0, 25°C) [Cao 2013]; 0.36 mM for NAD+ (pH 8.0, 25°C) [Cao 2013]
Subunits in Babesia gibsoni: x * 57000, SDs-PAGE, His-tagged protein [Cao 2013]
Molecular weight in Babesia gibsoni: 57000 Da (x * 57000, SDs-PAGE, His-tagged protein) [Cao 2013]
pH optimum in Babesia gibsoni: 8 [Cao 2013]
Cloning in Babesia gibsoni: expression in Escherichia coli [Cao 2013]

Protein in Chlorocebus aethiops: vero cell-line infected with vaccina virus and parainfluenza virus type 3 strain C243 [Robins 1985]
Substrates and products in Chlorocebus aethiops: inosine 5'-phosphate + NAD+ + H2O -> xanthosine 5'-phosphate + NADH [Robins 1985]
Cofactors in Chlorocebus aethiops: NAD+ [Robins 1985]
Inhibitors (-) in Chlorocebus aethiops: Bredinin [Robins 1985]; ribavirin 5'-monophosphate [Robins 1985]; Selenazofurin (inhibition (in vivo) by the NAD analog formed intracellularly) [Robins 1985]; thiazole-4-carboxamide adenine dinucleotide [Robins 1985]; tiazofurin [Robins 1985]
Ki in Chlorocebus aethiops: 0.00025 mM for ribavirin 5'-monophosphate [Robins 1985]

Protein in Lontra longicaudis annectens: studied in [Barjau Perez-Milicua 2015]
Natural substrates and products in Lontra longicaudis annectens: IMP + NAD+ + H2O -> XMP + NADH + H+ [Barjau Perez-Milicua 2015]
Cofactors in Lontra longicaudis annectens: NAD+ [Barjau Perez-Milicua 2015]
Function in Lontra longicaudis annectens: evolution (comparison of enzyme activity and purine metabolite concentration in erythrocytes and plasma from a non-diving mammal (domestic pig) than from diving mammals (river otter and northern elephant seal). IMPDH activity in erythrocytes from domestic pig, Sus scrofa, is higher than that of erythrocytes from river otter, Lontra longicaudis annectens, and northern elephant seal, Mirounga angustirostris. IMPDH activities as well as HX, IMP, XMP and guanine (GDP and GTP), and adenine (AMP, ADP and ATP) nucleotides concentrations in plasma and erythrocytes from diving mammals are lower than those from a non-diving mammal) [Barjau Perez-Milicua 2015]
Localisation in Lontra longicaudis annectens: soluble [Barjau Perez-Milicua 2015]
Source tissue in Lontra longicaudis annectens: blood plasma [Barjau Perez-Milicua 2015]; erythrocyte [Barjau Perez-Milicua 2015]
Names used in Lontra longicaudis annectens: IMPDH [Barjau Perez-Milicua 2015]; inosine 5-monophosphate dehydrogenase [Barjau Perez-Milicua 2015]

Protein in Mirounga angustirostris: studied in [Barjau Perez-Milicua 2015]
Natural substrates and products in Mirounga angustirostris: IMP + NAD+ + H2O -> XMP + NADH + H+ [Barjau Perez-Milicua 2015]
Cofactors in Mirounga angustirostris: NAD+ [Barjau Perez-Milicua 2015]
Function in Mirounga angustirostris: evolution (comparison of enzyme activity and purine metabolite concentration in erythrocytes and plasma from a non-diving mammal (domestic pig) than from diving mammals (river otter and northern elephant seal). IMPDH activity in erythrocytes from domestic pig, Sus scrofa, is higher than that of erythrocytes from river otter, Lontra longicaudis annectens, and northern elephant seal, Mirounga angustirostris. IMPDH activities as well as HX, IMP, XMP and guanine (GDP and GTP), and adenine (AMP, ADP and ATP) nucleotides concentrations in plasma and erythrocytes from diving mammals are lower than those from a non-diving mammal) [Barjau Perez-Milicua 2015]
Localisation in Mirounga angustirostris: soluble [Barjau Perez-Milicua 2015]
Source tissue in Mirounga angustirostris: blood plasma [Barjau Perez-Milicua 2015]; erythrocyte (low activity) [Barjau Perez-Milicua 2015]
Names used in Mirounga angustirostris: IMPDH [Barjau Perez-Milicua 2015]; inosine 5-monophosphate dehydrogenase [Barjau Perez-Milicua 2015]

Protein in Parainfluenza virus: type 3, strain C243, propagated in Vero cells [Robins 1985]
Natural substrates and products in Parainfluenza virus: inosine 5'-phosphate + NAD+ + H2O -> xanthosine 5'-phosphate + NADH (rate-limiting step of the de novo guanine nucleotide biosynthesis, pathway overview) [Robins 1985]
Substrates and products in Parainfluenza virus: inosine 5'-phosphate + NAD+ + H2O -> xanthosine 5'-phosphate + NADH [Robins 1985]
Cofactors in Parainfluenza virus: NAD+ [Robins 1985]
Inhibitors (-) in Parainfluenza virus: ribavirin (potent competitive inhibition, shows anti-viral activity in vivo, detailed overview) [Robins 1985]; Selenazofurin (potent competitive inhibition, shows anti-viral activity in vivo, detailed overview, a complete reversal of the antiviral activity of selenazofurin was obtained by addition of guanosine and selenazofurin at varying concentrations) [Robins 1985]; tiazofurin [Robins 1985]

Protein in Plasmodium falciparum: studied in [Hedstrom 2009]
Substrates and products in Plasmodium falciparum: inosine 5'-phosphate + NAD+ + H2O -> xanthosine 5'-phosphate + NADH + H+ [Hedstrom 2009]
Cofactors in Plasmodium falciparum: NAD+ [Hedstrom 2009]
Inhibitors (-) in Plasmodium falciparum: mizoribine [Hedstrom 2009]; Mycophenolic acid [Hedstrom 2009]
Names used in Plasmodium falciparum: IMPDH [Hedstrom 2009]; inosine 5'-monophosphate dehydrogenase [Hedstrom 2009]

Protein in Pyrococcus horikoshii OT3: studied in [Shu 2008]
Substrates and products in Pyrococcus horikoshii OT3: inosine 5'-phosphate + NAD+ + H2O -> xanthosine 5'-phosphate + NADH + H+ [Shu 2008]
Cofactors in Pyrococcus horikoshii OT3: NAD+ (dependent on) [Shu 2008]
Function in Pyrococcus horikoshii OT3: physiological function (is a key enzyme in the biosynthesis of purine nucleotides) [Shu 2008]
Crystal structure in Pyrococcus horikoshii OT3: in complex with xanthosine 5'-phosphate at 2.1 A resolution [Shu 2008]
Names used in Pyrococcus horikoshii OT3: IMPDH [Shu 2008]; inosine monophosphate dehydrogenase [Shu 2008]

Protein in Thermotoga maritima: studied in [Shu 2008]
Substrates and products in Thermotoga maritima: inosine 5'-phosphate + NAD+ + H2O -> xanthosine 5'-phosphate + NADH + H+ [Shu 2008]
Cofactors in Thermotoga maritima: NAD+ (dependent on) [Shu 2008]
Function in Thermotoga maritima: physiological function (is a key enzyme in the biosynthesis of purine nucleotides) [Shu 2008]
Crystal structure in Thermotoga maritima: at 2.18 A resolution [Shu 2008]
Names used in Thermotoga maritima: IMPDH [Shu 2008]; inosine monophosphate dehydrogenase [Shu 2008]

Protein in Cryptococcus gattii VGIII: IMD1 (E3P6S3) (MMRL2651, subtype naturally resistant to inhibition by mycophenolic acid) [Morrow 2010]
Inhibitors (-) in Cryptococcus gattii VGIII: Mycophenolic acid (subtype MMRL2651 of Cryptococcus gattii is naturally resistant to inhibition by mycophenolic acid) [Morrow 2010]
Subunits in Cryptococcus gattii VGIII: x * 58000, SDS-PAGE [Morrow 2010]
Molecular weight in Cryptococcus gattii VGIII: 58000 Da (x * 58000, SDS-PAGE) [Morrow 2010]
Crystal structure in Cryptococcus gattii VGIII: in complex with NAD+ and IMP, to 2.5 A resolution. Space group I422 [Morrow 2010]
Cloning in Cryptococcus gattii VGIII: expression in Escherichia coli [Morrow 2010]
Purification in Cryptococcus gattii VGIII: recombinant protein [Morrow 2010]

Protein in Cryptococcus neoformans: studied in [Morrow 2010]
Inhibitors (-) in Cryptococcus neoformans: Mycophenolic acid [Morrow 2010]
Subunits in Cryptococcus neoformans: x * 58000, SDS-PAGE [Morrow 2010]
Molecular weight in Cryptococcus neoformans: 58000 Da (x * 58000, SDS-PAGE) [Morrow 2010]
Crystal structure in Cryptococcus neoformans: in complex with NAD+ and IMP, to 2.5 A resolution. Space group I422 [Morrow 2010]
Cloning in Cryptococcus neoformans: expression in Escherichia coli [Morrow 2010]
Purification in Cryptococcus neoformans: recombinant protein [Morrow 2010]

Protein in Vaccinia virus: propagated in Vero cells [Robins 1985]
Natural substrates and products in Vaccinia virus: inosine 5'-phosphate + NAD+ + H2O -> xanthosine 5'-phosphate + NADH (rate-limiting step of the de novo guanine nucleotide biosynthesis, pathway overview) [Robins 1985]
Substrates and products in Vaccinia virus: inosine 5'-phosphate + NAD+ + H2O -> xanthosine 5'-phosphate + NADH [Robins 1985]
Inhibitors (-) in Vaccinia virus: ribavirin (potent competitive inhibition, shows anti-viral activity in vivo, detailed overview) [Robins 1985]; Selenazofurin (potent competitive inhibition, shows anti-viral activity in vivo, detailed overview) [Robins 1985]; tiazofurin [Robins 1985]

Protein in Gallus gallus: chicken [Nagata 1969]
Substrates and products in Gallus gallus: inosine 5'-phosphate + NAD+ + H2O -> xanthosine 5'-phosphate + NADH [Nagata 1969]
Cofactors in Gallus gallus: NAD+ [Nagata 1969]
Specific activity in Gallus gallus: 1.18 µmol/min/mg [Nagata 1969]
Localisation in Gallus gallus: microsome (most of the activity is associated with microsomal fraction) [Nagata 1969]
Source tissue in Gallus gallus: liver [Nagata 1969]

Protein in Listeria monocytogenes: guaB (Q926Y9) [Juvale 2019]
Natural substrates and products in Listeria monocytogenes: IMP + NAD+ + H2O -> XMP + NADH + H+ [Juvale 2019]
Cofactors in Listeria monocytogenes: NAD+ [Juvale 2019]
Inhibitors (-) in Listeria monocytogenes: (2R)-2-[(naphthalen-1-yl)oxy]-N-[2-(pyridin-4-yl)-1,3-benzoxazol-5-yl]propanamide (Q21) [Juvale 2019]
Names used in Listeria monocytogenes: IMPDH [Juvale 2019]; inosine 5'-monophosphate dehydrogenase [Juvale 2019]

Protein in Vibrio cholerae: guaB (Q9KTW3) [Juvale 2019]
Natural substrates and products in Vibrio cholerae: IMP + NAD+ + H2O -> XMP + NADH + H+ [Juvale 2019]
Cofactors in Vibrio cholerae: NAD+ [Juvale 2019]
Inhibitors (-) in Vibrio cholerae: Mycophenolic acid [Juvale 2019]
Names used in Vibrio cholerae: IMPDH [Juvale 2019]; inosine 5'-monophosphate dehydrogenase [Juvale 2019]

Protein in Pyrococcus horikoshii: studied in [Hedstrom 2009]
Substrates and products in Pyrococcus horikoshii: inosine 5'-phosphate + NAD+ + H2O -> xanthosine 5'-phosphate + NADH + H+ [Hedstrom 2009]
Cofactors in Pyrococcus horikoshii: NAD+ [Hedstrom 2009]
Names used in Pyrococcus horikoshii: IMPDH [Hedstrom 2009]; inosine 5'-monophosphate dehydrogenase [Hedstrom 2009]

Protein in Mycobacterium tuberculosis H37Rv: studied in [Chen 2010, Singh 2017]; guaB (P9WKI7) [Makowska-Grzyska 2015b, Rostirolla 2014, Sahu 2018, Chacko 2018, Juvale 2019]
Natural substrates and products in Mycobacterium tuberculosis H37Rv: IMP + NAD+ + H2O -> XMP + NADH + H+ [Makowska-Grzyska 2015b, Rostirolla 2014, Singh 2017, Sahu 2018, Chacko 2018, Juvale 2019]
Substrates and products in Mycobacterium tuberculosis H37Rv: inosine 5'-phosphate + NAD+ -> xanthosine 5'-phosphate + NADH + H+ [Chen 2010]; IMP + APAD+ + H2O -> XMP + APADH + H+ [Rostirolla 2014]

Protein in Pyrococcus furiosus: guaB (P42851) [Collart 1996]
Natural substrates and products in Pyrococcus furiosus: IMP + NAD+ + H2O -> XMP + NADH + H+ [Collart 1996]
Subunits in Pyrococcus furiosus: x * 52900, calculated from sequence [Collart 1996]
Molecular weight in Pyrococcus furiosus: 52900 Da (x * 52900, calculated from sequence) [Collart 1996]
Names used in Pyrococcus furiosus: IMPDH [Collart 1996]

Protein in Vaccinia virus Elstree: propagated in Vero cells [Robins 1985]
Natural substrates and products in Vaccinia virus Elstree: inosine 5'-phosphate + NAD+ + H2O -> xanthosine 5'-phosphate + NADH (rate-limiting step of the de novo guanine nucleotide biosynthesis, pathway overview) [Robins 1985]
Substrates and products in Vaccinia virus Elstree: inosine 5'-phosphate + NAD+ + H2O -> xanthosine 5'-phosphate + NADH [Robins 1985]

Protein in Candida albicans CAI-4: IMH3 (Q59Q46) (strain CAI4, gene IMH3) [Koehler 2005]
Natural substrates and products in Candida albicans CAI-4: inosine 5'-phosphate + NAD+ + H2O <=> xanthosine 5'-phosphate + NADH [Koehler 2005]
Substrates and products in Candida albicans CAI-4: inosine 5'-phosphate + NAD+ + H2O <=> xanthosine 5'-phosphate + NADH [Koehler 2005]

Protein in Halobacterium salinarum NRC 34002: studied in [Park 2004]
Natural substrates and products in Halobacterium salinarum NRC 34002: IMP + NAD+ + H2O -> XMP + NADH + H+ (rate-limiting enzyme in the de novo purine biosynthetic pathway leading to the formation of guanine ribonucleotides) [Park 2004]
Substrates and products in Halobacterium salinarum NRC 34002: IMP + NAD+ + H2O -> XMP + NADH + H+ [Park 2004]

Protein in Leishmania donovani MPA100: studied in [Wilson 1991]
Substrates and products in Leishmania donovani MPA100: inosine 5'-phosphate + NAD+ + H2O -> xanthosine 5'-phosphate + NADH [Wilson 1991]

Protein in Bacillus subtilis NA7821: and strain NA6128 [Miyagawa 1986]
Substrates and products in Bacillus subtilis NA7821: inosine 5'-phosphate + NAD+ + H2O -> xanthosine 5'-phosphate + NADH [Miyagawa 1986]

Protein in Bacillus subtilis M: M strain [Ishii 1968]
Substrates and products in Bacillus subtilis M: inosine 5'-phosphate + NAD+ + H2O -> xanthosine 5'-phosphate + NADH [Ishii 1968]

Protein in Canis lupus familiaris / Ovis aries: studied in [Spellicy 2007]
Source tissue in Canis lupus familiaris / Ovis aries: retina (isoform IMPDH1 undergoes alternate splicing to produce at least two retinal isoforms. The abundance of isoforms differs between the species) [Spellicy 2007]

Protein in Streptococcus suis 2: type 2 strain [Zhang 2009]
Substrates and products in Streptococcus suis 2: inosine 5'-phosphate + NAD+ + H2O -> xanthosine 5'-phosphate + NADH + H+ [Zhang 2009]

Protein in Cryptosporidium parvum Iowa II: 56k.02 (Q8T6T2) [Kim 2015]
Natural substrates and products in Cryptosporidium parvum Iowa II: IMP + NAD+ + H2O -> XMP + NADH + H+ [Kim 2015]

Protein in Eremothecium gossypii ATCC 10895: AGOS_AER117W (Q756Z6) (single gene) [Buey 2015]
Natural substrates and products in Eremothecium gossypii ATCC 10895: IMP + NAD+ + H2O -> XMP + NADH + H+ [Buey 2015]

Protein in Bacillus amyloliquefaciens TA208: D1MF29 (a guanosine overproducing strain) [Wang 2014]
Natural substrates and products in Bacillus amyloliquefaciens TA208: IMP + NAD+ + H2O -> XMP + NADH + H+ [Wang 2014]

Protein in Streptococcus suis ZY05719: A0A0K2E8F8 (serotype 2, SS2, strain ZY05719 is isolated from diseased pigs in Sichuan Province, China, in 2005) [Zhou 2014]
Natural substrates and products in Streptococcus suis ZY05719: IMP + NAD+ + H2O -> XMP + NADH + H+ [Zhou 2014]

Protein in Acinetobacter baumannii 5377 / Klebsiella pneumoniae 52145: studied in [Alexandre 2015]
Natural substrates and products in Acinetobacter baumannii 5377 / Klebsiella pneumoniae 52145: IMP + NAD+ + H2O -> XMP + NADH + H+ [Alexandre 2015]

Protein in Bacillus thuringiensis BGSC 4AJ1: serovar monterrey [Alexandre 2015]
Natural substrates and products in Bacillus thuringiensis BGSC 4AJ1: IMP + NAD+ + H2O -> XMP + NADH + H+ [Alexandre 2015]

Protein in Legionella pneumophila subsp. pneumophila Philadelphia 1: guaB (Q5ZUR9) [Alexandre 2015]
Natural substrates and products in Legionella pneumophila subsp. pneumophila Philadelphia 1: IMP + NAD+ + H2O -> XMP + NADH + H+ [Alexandre 2015]

Protein in Staphylococcus aureus N315: guaB (P99106) [Alexandre 2015]
Natural substrates and products in Staphylococcus aureus N315: IMP + NAD+ + H2O -> XMP + NADH + H+ [Alexandre 2015]

Protein in Mycolicibacterium thermoresistibile ATCC 19527: guaB (G7CNL4) [Trapero 2020, Juvale 2019]
Natural substrates and products in Mycolicibacterium thermoresistibile ATCC 19527: IMP + NAD+ + H2O -> XMP + NADH + H+ [Trapero 2020, Juvale 2019]

Protein in Bacillus anthracis Ames: studied in [Juvale 2019]
Natural substrates and products in Bacillus anthracis Ames: IMP + NAD+ + H2O -> XMP + NADH + H+ [Juvale 2019]

Protein in Listeria monocytogenes ATCC BAA-679: guaB (Q926Y9) [Juvale 2019]
Natural substrates and products in Listeria monocytogenes ATCC BAA-679: IMP + NAD+ + H2O -> XMP + NADH + H+ [Juvale 2019]

Protein in Vibrio cholerae ATCC 39315: guaB (Q9KTW3) [Juvale 2019]
Natural substrates and products in Vibrio cholerae ATCC 39315: IMP + NAD+ + H2O -> XMP + NADH + H+ [Juvale 2019]

Protein in no activity in Giardia lamblia / no activity in Trichomonas vaginalis: studied in [Hedstrom 2009]

Protein in Cryptococcus neoformans H99: studied in [Morrow 2010]

Protein in Trypanosoma brucei brucei GUTat3.1: P50098 [Suganuma 2016]

Protein in Trypanosoma congolense IL3000: A0A0S3MSA1 [Suganuma 2016]

Protein in Trypanosoma evansi Tansui: studied in [Suganuma 2016]

References:
[Wilson 1991] Wilson, K.; Collart, F.R.; Huberman, E.; Stringer, J.R.; Ullman, B. Amplification and molecular cloning of the IMP dehydrogenase gene of Leishmania donovani (1991), J. Biol. Chem., 266, 1665-1671.
[Miyagawa 1986] Miyagawa, K.; Kimura, H.; Nakahama, K.; Kikuchi, M.; Doi, M.; Akiyama, S.; Nakao, Y. Cloning of the Bacillus subtilis IMP dehydrogenase gene and its application to increased production of guanosine (1986), Bio/Technology, 4, 225-228.
[Robins 1985] Robins, R.K.; Revankar, G.R.; McKernan, P.A.; Murray, B.K.; Kirsi, J.J.; North, J.A. The importance of IMP dehydrogenase inhibition in the broad spectrum antiviral activity of ribavirin and selenazofurin (1985), Adv. Enzyme Regul., 24, 29-43.
[Ishii 1968] Ishii, K.; Shiio, I. Regulation of purine ribonucleotide synthesis by end product inhibition. I. Effect of purine nucleotides on inosine-5-phosphate dehydrogenase, xanthosine-5-phosphate aminase and adenylosuccinate lyase of Bacillus subtilis (1968), J. Biochem., 63, 661-669.
[Nagata 1969] Nagata, K.; Mitsui, A.; Tsushima, K. Intracellular localization of inosine-5-phosphate dehydrogenase in chicken liver (1969), Biochim. Biophys. Acta, 177, 680-682.
[Shelp 1983] Shelp, B.J.; Atkin, C.A.; Plant Physiol. 72, 1029-1034 (1983) Role of inosine monophosphate oxidoreductase in the formation of ureides in nitrogen-fixing nodules of Cowpea (Vigna unguiculata L. Walp.)
[O'Gara 1997] O'Gara, M.J.; Lee, C.H.; Weinberg, G.A.; Nott, J.M.; Queener, S.F. IMP dehydrogenase from Pneumocystis carinii as a potential drug target (1997), Antimicrob. Agents Chemother., 41, 40-48.
[Koehler 2005] Koehler, G.A.; Gong, X.; Bentink, S.; Theiss, S.; Pagani, G.M.; Agabian, N.; Hedstrom, L. The functional basis of mycophenolic acid resistance in Candida albicans IMP dehydrogenase (2005), J. Biol. Chem., 280, 11295-11302.
[Spellicy 2007] Spellicy, C.J.; Daiger, S.P.; Sullivan, L.S.; Zhu, J.; Liu, Q.; Pierce, E.A.; Bowne, S.J. Characterization of retinal inosine monophosphate dehydrogenase 1 in several mammalian species (2007), Mol. Vis., 13, 1866-1872.
[Pimkin 2009a] Pimkin, M.; Markham, G. Inosine 5-monophosphate dehydrogenase (2009), Adv. Enzymol. Relat. Areas Mol. Biol., 76, 1-53.
[Hedstrom 2009] Hedstrom, L. IMP dehydrogenase: Structure, mechanism, and inhibition (2009), Chem. Rev., 109, 2903-2928.
[Shu 2008] Shu, Q.; Nair, V. Inosine monophosphate dehydrogenase (IMPDH) as a target in drug discovery (2008), Med. Res. Rev., 28, 219-232.
[Zhang 2009] Zhang, X.H.; He, K.W.; Duan, Z.T.; Zhou, J.M.; Yu, Z.Y.; Ni, Y.X.; Lu, C.P. Identification and characterization of inosine 5-monophosphate dehydrogenase in Streptococcus suis type 2 (2009), Microb. Pathog., 7, 267-273.
[Morrow 2010] Morrow, C.A.; Stamp, A.; Valkov, E.; Kobe, B.; Fraser, J.A. Crystallization and preliminary X-ray analysis of mycophenolic acid-resistant and mycophenolic acid-sensitive forms of IMP dehydrogenase from the human fungal pathogen Cryptococcus (2010), Acta Crystallogr. Sect. F, 66, 1104-1107.
[Park 2010] Park, J.H.; Ahn, S.H. IMP dehydrogenase is recruited to the transcription complex through serine 2 phosphorylation of RNA polymerase II (2010), Biochem. Biophys. Res. Commun., 392, 588-592.
[Chen 2010] Chen, L.; Wilson, D.J.; Xu, Y.; Aldrich, C.C.; Felczak, K.; Sham, Y.Y.; Pankiewicz, K.W. Triazole-linked inhibitors of inosine monophosphate dehydrogenase from human and Mycobacterium tuberculosis (2010), J. Med. Chem., 53, 4768-4778.
[Collart 1996] Collart, F.R.; Osipiuk, J.; Trent, J.; Olsen, G.J.; Huberman, E. Cloning, characterization and sequence comparison of the gene coding for IMP dehydrogenase from Pyrococcus furiosus (1996), Gene, 174, 209-216.
[Cao 2013] Cao, S.; Aboge, G.O.; Terkawi, M.A.; Zhou, M.; Luo, Y.; Yu, L.; Li, Y.; Goo, Y.; Kamyingkird, K.; Masatani, T.; Suzuki, H.; Igarashi, I.; Nishikawa, Y.; Xuan, X. Cloning, characterization and validation of inosine 5-monophosphate dehydrogenase of Babesia gibsoni as molecular drug target (2013), Parasitol. Int., 62, 87-94.
[Park 2004] Park, S.J.; Joo, W.A.; Choi, J.; Lee, S.H.; Kim, C.W. Identification and characterization of inosine monophosphate dehydrogenase from Halobacterium salinarum (2004), Proteomics, 4, 3632-3641.
[Barjau Perez-Milicua 2015] Barjau Perez-Milicua, M.; Zenteno-Savin, T.; Crocker, D.E.; Gallo-Reynoso, J.P. Hypoxanthine-guanine phosphoribosyltransferase and inosine 5-monophosphate dehydrogenase activities in three mammalian species: aquatic (Mirounga angustirostris), semi-aquatic (Lontra longicaudis annectens) and terrestrial (Sus scrofa) (2015), Front. Physiol., 6, 212.
[Kim 2015] Kim, Y.; Makowska-Grzyska, M.; Gorla, S.K.; Gollapalli, D.R.; Cuny, G.D.; Joachimiak, A.; Hedstrom, L. Structure of Cryptosporidium IMP dehydrogenase bound to an inhibitor with in vivo antiparasitic activity (2015), Acta Crystallogr. Sect. F, 71, 531-538.
[Suganuma 2016] Suganuma, K.; Sarwono, A.E.; Mitsuhashi, S.; J?kalski, M.; Okada, T.; Nthatisi, M.; Yamagishi, J.; Ubukata, M.; Inoue, N. Mycophenolic acid and its derivatives as potential chemotherapeutic agents targeting inosine monophosphate dehydrogenase in Trypanosoma congolense (2016), Antimicrob. Agents Chemother., 60, 4391-4393.
[Buey 2015] Buey, R.M.; Ledesma-Amaro, R.; Balsera, M.; de Pereda, J.M.; Revuelta, J.L. Increased riboflavin production by manipulation of inosine 5-monophosphate dehydrogenase in Ashbya gossypii (2015), Appl. Microbiol. Biotechnol., 99, 9577-9589.
[Wang 2014] Wang, J.; He, K.; Xu, Q.; Chen, N. Mutagenetic study of a novel inosine monophosphate dehydrogenase from Bacillus amyloliquefaciens and its possible application in guanosine production (2014), Biotechnol. Biotechnol. Equip., 28, 102-106.
[Zhou 2014] Zhou, J.; Zhang, X.; He, K.; Wang, W.; Ni, Y.; Zhu, H.; Yu, Z.; Mao, A.; Lv, L. Characterization and proteome analysis of inosine 5-monophosphate dehydrogenase in epidemic Streptococcus suis serotype 2 (2014), Curr. Microbiol., 68, 663-669.
[Alexandre 2015] Alexandre, T.; Raynal, B.; Rayna, B.; Munier-Lehmann, H. Two classes of bacterial IMPDHs according to their quaternary structures and catalytic properties (2015), PLoS ONE, 10, e0116578.
[Makowska-Grzyska 2015b] Makowska-Grzyska, M.; Kim, Y.; Gorla, S.K.; Wei, Y.; Mandapati, K.; Zhang, M.; Maltseva, N.; Modi, G.; Boshoff, H.I.; Gu, M.; Aldrich, C.; Cuny, G.D.; Hedstrom, L.; Joachimiak, A. Mycobacterium tuberculosis IMPDH in complexes with substrates, products and antitubercular compounds (2015), PLoS ONE, 10, e0138976.
[Rostirolla 2014] Rostirolla, D.; Milech De Assuncao, T.; Bizarro, C.; Basso, L.; Santos, D. Biochemical characterization of Mycobacterium tuberculosis IMP dehydrogenase: kinetic mechanism, metal activation and evidence of a cooperative system (2014), RSC Adv., 4, 26271-26287.
[Singh 2017] Singh, V.; Donini, S.; Pacitto, A.; Sala, C.; Hartkoorn, R.; Dhar, N.; Keri, G.; Ascher, D.; Mondesert, G.; Vocat, A.; Lupien, A.; Sommer, R.; Vermet, H.; Lagrange, S.; Buechler, J.; Warner, D.; McKinney, J.; Pato, J.; Cole, S.; Blundell, T.; Rizzi, M. The inosine monophosphate dehydrogenase, GuaB2, is a vulnerable new bactericidal drug target for tuberculosis (2017), ACS Infect. Dis., 3, 5-17 .
[Sahu 2018] Sahu, N.U.; Singh, V.; Ferraris, D.M.; Rizzi, M.; Kharkar, P.S. Hit discovery of Mycobacterium tuberculosis inosine 5'-monophosphate dehydrogenase, GuaB2, inhibitors (2018), Bioorg. Med. Chem. Lett., 28, 1714-1718 .
[Trapero 2020] Trapero, A.; Pacitto, A.; Chan, D.S.; Abell, C.; Blundell, T.L.; Ascher, D.B.; Coyne, A.G. Covalent inactivation of Mycobacterium thermoresistibile inosine-5'-monophosphate dehydrogenase (IMPDH) (2020), Bioorg. Med. Chem. Lett., 30, 126792 .
[Chacko 2018] Chacko, S.; Boshoff, H.I.M.; Singh, V.; Ferraris, D.M.; Gollapalli, D.R.; Zhang, M.; Lawson, A.P.; Pepi, M.J.; Joachimiak, A.; Rizzi, M.; Mizrahi, V.; Cuny, G.D.; Hedstrom, L. Expanding benzoxazole-based inosine 5-monophosphate dehydrogenase (IMPDH) inhibitor structure-activity as potential antituberculosis agents (2018), J. Med. Chem., 61, 4739-4756 .
[Juvale 2019] Juvale, K.; Shaik, A.; Kirubakaran, S. Inhibitors of inosine 5'-monophosphate dehydrogenase as emerging new generation antimicrobial agents (2019), MedChemComm, 10, 1290-1301 .